NHLRC1 (HGNC:21576)
Organism: Homo sapiens
Type: Gene Ontology causal activity model

Activities:
1. activity of NHLRC1 [PMID 15930137]
   is causally upstream of or within ubiquitin-dependent protein catabolic process [PMID 15930137]

2. ubiquitin protein ligase activity, enabled by NHLRC1 [PMID 15930137]
   input: EPM2A [PMID 15930137]

Gene products: EPM2A, NHLRC1